TSPAN13
Organism: Homo sapiens
Identifier: O95857
Protein name: Tetraspanin-13

Regulation collected from pathway and interaction resources:
1. TSPAN5 (Tetraspanin-5) acts on TSPAN13 [Cellinker; PMID 17965585]

Intercellular roles and location: adhesion, cell adhesion, cell surface, extracellular, intracellular, plasma membrane, plasma membrane transmembrane, receptor, transmembrane